MNXR161073: Phospholipid: diacylglycerol acyltransferase (22:6(4Z,7Z,10Z,13Z,16Z,19Z)/20:5(5Z,8Z,11Z,14Z,17Z)/22:6(4Z,7Z,10Z,13Z,16Z,19Z))

Reaction: 1,2-Diacyl-sn-glycerol(22:6(4Z,7Z,10Z,13Z,16Z,19Z)/20:5(5Z,8Z,11Z,14Z,17Z)) (MNXM1091585) + Phosphatidylcholine(20:5(5Z,8Z,11Z,14Z,17Z)/22:6(4Z,7Z,10Z,13Z,16Z,19Z)) (MNXM1093807) = 1-20:5(5Z,8Z,11Z,14Z,17Z)-2-lysophosphatidylcholine (MNXM1091654) + Triacylglycerol (22:6(4Z,7Z,10Z,13Z,16Z,19Z)/20:5(5Z,8Z,11Z,14Z,17Z)/22:6(4Z,7Z,10Z,13Z,16Z,19Z)) (MNXM1094236)
Not balanced or not checked.

The same reaction in each source database:
- BiGG PLDAGAT_DHA_EPA_DHA_PC_6_c (Phospholipid: diacylglycerol acyltransferase (22:6(4Z,7Z,10Z,13Z,16Z,19Z)/20:5(5Z,8Z,11Z,14Z,17Z)/22:6(4Z,7Z,10Z,13Z,16Z,19Z))): 1-20:5(5Z,8Z,11Z,14Z,17Z)-2-lysophosphatidylcholine + Triacylglycerol (22:6(4Z,7Z,10Z,13Z,16Z,19Z)/20:5(5Z,8Z,11Z,14Z,17Z)/22:6(4Z,7Z,10Z,13Z,16Z,19Z)) = 1,2-Diacyl-sn-glycerol(22:6(4Z,7Z,10Z,13Z,16Z,19Z)/20:5(5Z,8Z,11Z,14Z,17Z)) + Phosphatidylcholine(20:5(5Z,8Z,11Z,14Z,17Z)/22:6(4Z,7Z,10Z,13Z,16Z,19Z))
